EC 2.3.1.50: serine C-palmitoyltransferase (BRENDA) (part 2 of 5)

Carton, J.M.; Uhlinger, D.J.; Batheja, A.D.; Derian, C.; Ho, G.; Argenteri, D.; D'Andrea, M.R. Enhanced serine palmitoyltransferase expression in proliferating fibroblasts, transformed cell lines, and human tumors (2003), J. Histochem. Cytochem., 51, 715-726.
Organisms: Homo sapiens
Natural substrates and products: palmitoyl-CoA + L-serine -> CoA + 3-dehydro-D-sphinganine + CO2 (the enzyme catalyzes the initial and rate-limiting step in de novo sphingolipid synthesis. Potential role for overexpression of SPT in processes of cell metastasis)
Localisation: cytosol (in quiescent cells); nucleus (nuclear association in proliferating cells)
Source tissue: colonic cancer cell (strong overexpression of both SPT subunits); fibroblast (proliferating, neonatal, dermal); leiomyosarcoma cell (strong overexpression of both SPT subunits); ovary cancer cell (strong overexpression of both SPT subunits); pancreatic cancer cell (strong overexpression of both SPT subunits); sarcoma cell (strong overexpression of both SPT subunits); thyroid cancer cell (strong overexpression of both SPT subunits)
Names used: SPT

Hanada, K.; Nishijima, M. Purification of mammalian serine palmitoyltransferase, a hetero-subunit enzyme for sphingolipid biosynthesis, by affinity-peptide chromatography (2003), Methods Mol. Biol., 228, 163-174.
Organisms: Cricetulus griseus
Source tissue: CHO cell
Purification: of affinity-peptide tagged SPT complex
Names used: serine palmitoyltransferase; SPT

Dobrzyn, A.; Dobrzyn, P.; Lee, S.; Miyazaki, M.; Cohen, P.; Asilmaz, E.; Hardie, D.G.; Friedman, J.M.; Ntambi, J.M. Stearoyl-CoA desaturase-1 deficiency reduces ceramide synthesis by downregulating serine palmitoyltransferase and increasing beta-oxidation in skeletal muscle (2005), Am. J. Physiol., 288, E599-E607.
Organisms: Mus musculus
Natural substrates and products: stearoyl-CoA desaturase-1 deficiency, SCD1 deficiency, reduces ceramide synthesis by downregulating SPT and increasing beta-oxidation in skeletal muscle; palmitoyl-CoA + L-serine -> CoA + 3-dehydro-D-sphinganine + CO2 (key enzyme in ceramide synthesis, overview)
Substrates and products: palmitoyl-CoA + L-serine -> CoA + 3-dehydro-D-sphinganine + CO2
Specific activity: intramuscular fatty acid composition and ceramide content of wild-type and SCD1-deficiency mice, overview
Localisation: microsome
Source tissue: skeletal muscle
Names used: serine palmitoyltransferase; SPT

Hornemann, T.; Wei, Y.; von Eckardstein, A. Is the mammalian serine-palmitoyltransferase a high molecular weight complex? (2007), Biochem. J., 405, 157-164.
Organisms: Homo sapiens
Natural substrates and products: palmitoyl-CoA + L-serine -> CoA + 3-dehydro-D-sphinganine + CO2 (the enzyme catalyses the rate limiting step for the de novo synthesis of sphingolipids, the dynamic composition of the SPT complex could provide a cellular mechanism to adjust SPT activity to tissue specific requirements in sphingolipid synthesis)
Substrates and products: palmitoyl-CoA + L-serine -> CoA + 3-dehydro-D-sphinganine + CO2
Cofactors: pyridoxal 5'-phosphate
Inhibitors (-): myrocin
Localisation: endoplasmic reticulum membrane (the enzyme is a transmembrane protein)
Source tissue: HEK-293 cell; placenta
Subunits: reconstitution of the holoenzyme from subunits SPTLC1 and SPLC2, isolated from placenta extract, and recombinant subunit SPTLC3 forming a single multisubunit SPT complex, overview; octamer (results show that functional SPT is not a dimer, but a higher organized complex, composed of three distinct subunits (SPTLC1, SPTLC2 and SPTLC3) with a molecular mass of 480 kDa (gel filtration). The stoichiometry of SPTLC2 and SPTLC3 in this complex is not to be fixed and is changed dynamically in dependence of the tissue specific SPTLC2 and SPTLC3 expression levels. A model of an octameric SPT structure is proposed. By Blue-native-PAGE experiments it is shown that all three SPT subunits (SPTLC1-3) are co-localized within a single SPT complex); oligomer (the enzyme is composed of three different types of subunits, the stoichiometry of SPTLC2 and SPTLC3 in this complex seems not to be fixed and is probably changed dynamically in dependence of the tissue specific SPTLC2 and SPTLC3 expression levels, overview)
Molecular weight: 480000 Da (holoenzyme, gel filtration); 480000 Da (molecular mass of SPT complex determined by gel filtration)
pH optimum: 8 (assay at)
Temperature optimum: 37 °C (assay at)
Cloning: expressed as a His-tagged fusion protein in Escherichia coli; individual overexpression of subunits SPTLC1, SPTLC2, and SPTLC3, fused to a C-terminal V5-his tag, in HEK-293 cells
Renaturation: reconstitution of the holoenzyme from subunits SPTLC1 and SPLC2, isolated from placenta extract, and recombinant subunit SPTLC3 forming a single multisubunit SPT complex, overview
Names used: serine palmitoyltransferase; serine-palmitoyltransferase; SPT

Glaros, E.N.; Kim, W.S.; Wu, B.J.; Suarna, C.; Quinn, C.M.; Rye, K.A.; Stocker, R.; Jessup, W.; Garner, B. Inhibition of atherosclerosis by the serine palmitoyl transferase inhibitor myriocin is associated with reduced plasma glycosphingolipid concentration (2007), Biochem. Pharmacol., 73, 1340-1346.
Organisms: Mus musculus
Natural substrates and products: palmitoyl-CoA + L-serine -> CoA + 3-dehydro-D-sphinganine + CO2
Inhibitors (-): myriocin (in vivo intraperitoneal application to apolipoprotein E knockout mice leads to inhibition of atherosclerosis while feeding a high fat diet to the mice, and is associated with reduced plasma glycosphingolipid concentration and reduction of lesions in aorta regions, overview)
Source tissue: liver
Names used: serine palmitoyl transferase; SPT

McCampbell, A.; Truong, D.; Broom, D.C.; Allchorne, A.; Gable, K.; Cutler, R.G.; Mattson, M.P.; Woolf, C.J.; Frosch, M.P.; Harmon, J.M.; Dunn, T.M.; Brown, R.H. Mutant SPTLC1 dominantly inhibits serine palmitoyltransferase activity in vivo and confers an age-dependent neuropathy (2005), Hum. Mol. Genet., 14, 3507-3521.
Organisms: Cricetulus griseus, Homo sapiens
Natural substrates and products: mutations in the enzyme subunit SPTLC1 cause hereditary sensory and autonomic neuropathy type I, HSAN1, an adult onset, autosomal dominant neuropathy, HSAN1 patients have reduced SPT activity, link between mutant SPT and neuronal dysfunction [Homo sapiens]; palmitoyl-CoA + L-serine -> CoA + 3-dehydro-D-sphinganine + CO2 (the enzyme catalyses the rate limiting step for the de novo synthesis of sphingolipids) [Cricetulus griseus, Homo sapiens]
Substrates and products: palmitoyl-CoA + L-serine -> CoA + 3-dehydro-D-sphinganine + CO2 [Cricetulus griseus, Homo sapiens]
Cofactors: pyridoxal 5'-phosphate [Cricetulus griseus, Homo sapiens]
Inhibitors (-): recombinant expression of C133W mutant SPTLC1 in cell cultures dominantly inhibits the endogenous SPT activity [Cricetulus griseus]
Localisation: microsome [Cricetulus griseus]
Variants: C133W (site-directed mutagenesis, mutation of subunit SPTLC1, construction of transgenic mouse lines that ubiquitously overexpress either wild-type SPTLC1WT or mutant SPTLC1C133W in brain and liver microsomes, SPTLC1C133W mice develop age-dependent weight loss and mild sensory and motor impairments, fed SPTLC1C133W mice lose large myelinated axons in the ventral root of the spinal cord and demonstrate myelin thinning, there is also a loss of large myelinated axons in the dorsal roots, although the unmyelinated fibers are preserved, in the dorsal root ganglia, IB4 staining is diminished, whereas expression of the injury-induced transcription factor ATF3 is increased, phenotype, detailed overview) [Cricetulus griseus]; mutations in the enzyme subunit SPTLC1 cause hereditary sensory and autonomic neuropathy type I, HSAN1, an adult onset, autosomal dominant neuropathy, HSAN1 patients have reduced SPT activity [Homo sapiens]
pH optimum: 8.3 (assay at) [Cricetulus griseus, Homo sapiens]
Temperature optimum: 37 °C (assay at) [Cricetulus griseus, Homo sapiens]
Cloning: expression of HA-tagged C133W mutant SPTLC1 in CHO-K1 cells and in transgenic mice, the expression dominantly inhibits SPT activity [Cricetulus griseus]
Names used: serine palmitoyltransferase [Cricetulus griseus, Homo sapiens]; SPT [Cricetulus griseus, Homo sapiens]

Hornemann, T.; Richard, S.; Ruetti, M.F.; Wei, Y.; von Eckardstein, A. Cloning and initial characterization of a new subunit for mammalian serine-palmitoyltransferase (2006), J. Biol. Chem., 281, 37275-37281.
Organisms: Homo sapiens
Natural substrates and products: the expression of two SPT isoforms could be a cellular mechanism to adjust SPT activity to tissue-specific requirements of sphingolipid synthesis; palmitoyl-CoA + L-serine -> CoA + 3-dehydro-D-sphinganine + CO2 (the enzyme catalyses the rate limiting step for the de novo synthesis of sphingolipids)
Substrates and products: palmitoyl-CoA + L-serine -> CoA + 3-dehydro-D-sphinganine + CO2
Cofactors: pyridoxal 5'-phosphate
Localisation: endoplasmic reticulum membrane (the enzyme is a transmembrane protein)
Source tissue: HEK-293 cell (very low SPTLC3 content); placenta (high SPTLC3 content); trophoblast (high SPTLC3 content)
Subunits: oligomer (the enzyme is composed of three different types of subunits SPTLC1, SPTLC2, and SPTLC3)
pH optimum: 8 (assay at)
Temperature optimum: 37 °C (assay at)
Cloning: overexpression of subunit SPTLC3 in HEK-293 cells, leading to an 2-3fold increased SPT activity, expression of subunit SPTLC3 in Hep-G2 cells and human trophoblast cells, quantitative expression analysis of SPTLC3
Names used: serine-palmitoyltransferase; SPT

Han, G.; Gable, K.; Yan, L.; Allen, M.J.; Wilson, W.H.; Moitra, P.; Harmon, J.M.; Dunn, T.M. Expression of a novel marine viral single-chain serine palmitoyltransferase and construction of yeast and mammalian single-chain chimera (2006), J. Biol. Chem., 281, 39935-39942.
Organisms: Coccolithovirus
Protein: infects the globally important marine calcifying microalga Emiliania huxleyi, gene ehv050
Natural substrates and products: the viral single-chain enzyme might form multiprotein complexes in vivo with functions different from the monomer; myristoyl-CoA + L-serine -> CoA + 2-amino-1-hydroxyhexadecan-3-one + CO2 (SPT is the first and rate-limiting enzyme of sphingolipid biosynthesis); palmitoyl-CoA + L-serine -> CoA + 3-dehydro-D-sphinganine + CO2 (SPT is the first and rate-limiting enzyme of sphingolipid biosynthesis)
Substrates and products: acyl-CoA substrate specificity, overview; myristoyl-CoA + L-serine -> CoA + 2-amino-1-hydroxyhexadecan-3-one + CO2 (the viral enzyme exhibits preference for myristoyl-CoA rather than palmitoyl-CoA); palmitoyl-CoA + L-serine -> CoA + 3-dehydro-D-sphinganine + CO2 (the viral enzyme exhibits preference for myristoyl-CoA rather than palmitoyl-CoA)
Localisation: endoplasmic reticulum
Subunits: monomer (single-chain enzyme, domain structure, overview)
Cloning: gene ehv050, DNA and amino acid sequence determination and analysis, functional expression of HA-tagged enzyme in Saccharmoyces cerevisiae endoplasmic reticulum, when the two subunits of the yeast SPT are thus expressed, the single-chain chimera is functional and displays a different substrate preference, independently expressed domains of the viral SPT reassemble into an active protein, overview
Names used: serine palmitoyltransferase; SPT

He, X.; Guan, X.L.; Ong, W.Y.; Farooqui, A.A.; Wenk, M.R. Expression, activity, and role of serine palmitoyltransferase in the rat hippocampus after kainate injury (2007), J. Neurosci. Res., 85, 423-432.
Organisms: Rattus norvegicus
Natural substrates and products: palmitoyl-CoA + L-serine -> CoA + 3-dehydro-D-sphinganine + CO2 (the enzyme catalyses the first step in the ceramide biosynthesis pathway)
Substrates and products: palmitoyl-CoA + L-serine -> CoA + 3-dehydro-D-sphinganine + CO2
Cofactors: pyridoxal 5'-phosphate
Activators (+): increased SPT enzyme activity in reactive astrocytes of the hippocampus at 2 weeks post-kainate injection
Inhibitors (-): L-Cycloserine; myriocin
Specific activity: quantitation of ceramide or sphingomyelin; increased enzymatic activity of SPT in reactive astrocytes of the hippocampus after kainate injections is shown
Localisation: microsome; microtubule
Source tissue: astrocyte (increased SPT enzyme activity in reactive astrocytes of the hippocampus at 2 weeks post-kainate injection); brain; hippocampus (increased SPT enzyme activity in reactive astrocytes of the hippocampus at 2 weeks post-kainate injection); hippocampus (increased expression of SPT in reactive astrocytes of the hippocampus after kainate injections is shown); neuron
Subunits: x * 65000, SDS-PAGE
Molecular weight: 65000 Da (x * 65000, SDS-PAGE)
pH optimum: 8.3 (assay at)
Temperature optimum: 37 °C (assay at)
Application: medicine (results suggest that SPT activity might contribute to neuronal injury after kainate excitotoxicity in the rat hippocampus)
Names used: serine palmitoyltransferase; SPT

Chen, M.; Han, G.; Dietrich, C.R.; Dunn, T.M.; Cahoon, E.B. The essential nature of sphingolipids in plants as revealed by the functional identification and characterization of the Arabidopsis LCB1 subunit of serine palmitoyltransferase (2006), Plant Cell, 18, 3576-3593.
Organisms: Arabidopsis thaliana
Protein: LCB2a (Q9LSZ9)
Natural substrates and products: palmitoyl-CoA + L-serine -> CoA + 3-dehydro-D-sphinganine + CO2 (step in the sphingolipid biosynthetic pathway, overview)
Substrates and products: palmitoyl-CoA + L-serine -> CoA + 3-dehydro-D-sphinganine + CO2
Localisation: microsome
Source tissue: anther (mature); cotyledon; flower; leaf; ubiquitous expression of subunits LCB1 and LCB2 in the plant; root; seed (mature); stem
Variants: homozygous T-DNA insertion mutants for At LCB1 are not recoverable, but viability is restored by complementation with the wild-type At LCB1 gene, T-DNA disruption of AtLCB1 results in embryo lethality, partial RNAi suppression of At LCB1 expression is accompanied by a marked reduction in plant size that resulted primarily from reduced cell expansion, while the sphingolipid content remains unaltered, overview
Subunits: dimer (SPT is a heterodimer that consists of LCB1 and LCB2 subunits, which together form the active site of this enzyme)
Cloning: subunits LCB1 and LCB2, phylogenetic tree, expression of Arabidopsis thaliana subunit LCB1 rescues the sphingolipid long-chain base auxotrophy of Saccharomyces cerevisiae SPT mutants when coexpressed with Arabidopsis thaliana LCB2
Names used: serine palmitoyltransferase; SPT

Baranowski, M.; Blachnio, A.; Zabielski, P.; Gorski, J. Pioglitazone induces de novo ceramide synthesis in the rat heart (2007), Prostaglandins Other Lipid Mediat., 83, 99-111.
Organisms: Rattus norvegicus
Protein: isozyme SPT2
Natural substrates and products: the enzyme activity and expression in the heart is not affected by high-fat feeding; palmitoyl-CoA + L-serine -> CoA + 3-dehydro-D-sphinganine + CO2 (the enzyme is involved in the ceramide metabolism, overview)
Substrates and products: palmitoyl-CoA + L-serine -> CoA + 3-dehydro-D-sphinganine + CO2
Activators (+): the enzyme activity and expression in the heart is not affected by high-fat feeding; pioglitazone (increases the enzyme activity in vitro and in vivo independent of standard or high-fat diet)
Inhibitors (-): the enzyme activity and expression in the heart is not affected by high-fat feeding
Localisation: microsome
Source tissue: heart (isozyme SPT2)
pH optimum: 8.3 (about, assay at)
Temperature optimum: 37 °C (assay at)
Names used: serine palmitoyltransferase; SPT

Ikushiro, H.; Islam, M.M.; Tojo, H.; Hayashi, H. Molecular characterization of membrane-associated soluble serine palmitoyltransferases from Sphingobacterium multivorum and Bdellovibrio stolpii (2007), J. Bacteriol., 189, 5749-5761.
Organisms: Bacteriovorax stolpii, Sphingobacterium multivorum, Sphingobacterium spiritivorum
Protein: spt (A7BFV8) [Bacteriovorax stolpii]; spt (A7BFV6) [Sphingobacterium multivorum]
Substrates and products: palmitoyl-CoA + L-serine -> CoA + 3-dehydro-D-sphinganine + CO2 [Sphingobacterium multivorum, Sphingobacterium spiritivorum, Bacteriovorax stolpii]
Cofactors: pyridoxal 5'-phosphate [Sphingobacterium multivorum, Sphingobacterium spiritivorum, Bacteriovorax stolpii]
Inhibitors (-): palmitoyl CoA enzyme shows remarkable substrate inhibition at palmitoyl-CoA concentrations higher than 0.1 nM [Bacteriovorax stolpii]
Localisation: peripheral membrane protein by immunoelectron microscopy it is shown that the protein is bound to the inner membrane of cells as peripheral membrane protein [Sphingobacterium multivorum, Sphingobacterium spiritivorum, Bacteriovorax stolpii]
Subunits: homodimer gel filtration [Sphingobacterium multivorum, Sphingobacterium spiritivorum, Bacteriovorax stolpii]
Molecular weight: 45000 SDS-PAGE [Sphingobacterium multivorum, Sphingobacterium spiritivorum]; 50000 SDS-PAGE [Bacteriovorax stolpii]; 90000 gel filtration [Sphingobacterium multivorum, Sphingobacterium spiritivorum, Bacteriovorax stolpii]
pH stability: protein denatures below pH 7.2 [Sphingobacterium multivorum]; 6.8 8.5 90% activity [Sphingobacterium spiritivorum, Bacteriovorax stolpii]
Cloning: expressed in Escherichia coli [Sphingobacterium multivorum, Sphingobacterium spiritivorum, Bacteriovorax stolpii]
Purification: purified as a water-soluble active homodimer [Sphingobacterium spiritivorum, Bacteriovorax stolpii]; purified as water-soluble active homodimers [Sphingobacterium multivorum]
Names used: serine palmitoyltransferase [Sphingobacterium multivorum, Sphingobacterium spiritivorum, Bacteriovorax stolpii]; SPT [Sphingobacterium multivorum, Sphingobacterium spiritivorum, Bacteriovorax stolpii]
KM (mM): 0.1 palmitoyl-CoA [Sphingobacterium multivorum]; 0.39 palmitoyl-CoA [Sphingobacterium spiritivorum]; 3.7 L-serine [Bacteriovorax stolpii]; 4.8 L-serine [Sphingobacterium multivorum]; 5 L-serine [Sphingobacterium spiritivorum]
Organism: Sphingobacterium spiritivorum A7BFV7 []
kcat (1/s): 0.03 palmitoyl-CoA [Bacteriovorax stolpii]; 0.12 palmitoyl-CoA [Sphingobacterium multivorum]; 0.15 palmitoyl-CoA [Sphingobacterium spiritivorum]
pH Range: 7 8 [Sphingobacterium spiritivorum, Bacteriovorax stolpii]; 7.4 8 [Sphingobacterium multivorum]

Ikushiro, H.; Fujii, S.; Shiraiwa, Y.; Hayashi, H. Acceleration of the substrate Calpha deprotonation by an analogue of the second substrate palmitoyl-CoA in Serine Palmitoyltransferase (2008), J. Biol. Chem., 283, 7542-7553.
Organisms: Sphingomonas paucimobilis
Protein: spt (Q93UV0)
Reaction and mechanism: palmitoyl-CoA + L-serine = CoA + 3-dehydro-D-sphinganine + CO2 (using 1HNMR the exchange of the alpha-proton of L-serine with the solvent in the presence and absence of S-(2- oxoheptadecyl)-CoA, the structural analogue of palmitoyl-CoA is investagated. Results demonstrate the presence of substrate synergism, in which the alpha-proton of L-serine is activated by the binding of the second substrate palmitoyl-CoA)
Substrates and products: palmitoyl-CoA + L-serine -> CoA + 3-dehydro-D-sphinganine + CO2; S-(2-oxoheptadecyl)-CoA + L-serine -> CoA + ?
Cofactors: pyridoxal 5'-phosphate
KM: 1 mM for palmitoyl-CoA (wild-type); 1.2 mM for palmitoyl-CoA (mutant DELTA2-9SPT); 3.5 mM for L-serine (mutant DELTA2-9SPT); 6.2 mM for L-serine (wild-type)
Variants: DELTA2-9SPT (mutant bearing deleted residues from Ala2 to Pro9: Km values are not significantly changed compared to wild-type); H159F (mutant enzyme shows no activity)
pH optimum: 7.5 (assay at)
Temperature optimum: 25 °C (assay at)
Cloning: expressed in Escherichia coli
Names used: serine palmitoyltransferase; SPT

Hong, K.K.; Cho, H.R.; Ju, W.C.; Cho, Y.; Kim, N.I. A study on altered expression of serine palmitoyltransferase and ceramidase in psoriatic skin lesion (2007), J. Korean Med. Sci., 22, 862-867.
Organisms: Homo sapiens
Source tissue: epidermis (protein expression of SPT in both psoriatic epidermis and non-lesional epidermis is investigated. Expression of SPT in psoriatic epidermis is significantly less than that of the non-lesional epidermis, which is inversely correlated with PASI score)
Application: medicine (decreased expression of SPT protein is one of the important causative factors for decreased ceramide levels in psoriasis)
Names used: serine palmitoyltransferase; SPT

Yard, B.A.; Carter, L.G.; Johnson, K.A.; Overton, I.M.; Dorward, M.; Liu, H.; McMahon, S.A.; Oke, M.; Puech, D.; Barton, G.J.; Naismith, J.H.; Campopiano, D.J. The structure of serine palmitoyltransferase; gateway to sphingolipid biosynthesis (2007), J. Mol. Biol., 370, 870-886.
Organisms: Sphingomonas paucimobilis
Cofactors: pyridoxal 5'-phosphate
Subunits: homodimer (crystal structure)
Crystal structure: crystal structure of the holo-form of SPT is determined to 1.3 A resolution. Enzyme is a symmetrical homodimer with two active sites and a monomeric tertiary structure consisting of three domains. PLP cofactor is bound covalently to Lys265 as an internal aldimine/Schiff base and the active site is composed of residues from both subunits, located at the bottom of a deep cleft
Names used: serine palmitoyltransferase; SPT

Park, T.S.; Rosebury, W.; Kindt, E.K.; Kowala, M.C.; Panek, R.L. Serine palmitoyltransferase inhibitor myriocin induces the regression of atherosclerotic plaques in hyperlipidemic ApoE-deficient mice (2008), Pharmacol. Res., 58, 45-51.
Organisms: Mus musculus
Inhibitors (-): myriocin (the inhibition of SPT in hyperlipidemic apolipoprotein E knockout mice lowers plasma sphingolipids and atherogenic plasma lipids leading to the regression of pre-existing atherosclerotic lesions and to the formation of a stable plaque phenotype)
Application: medicine (results show that the inhibition of atherosclerosis by the serine palmitoyltransferase inhibitor myriocin in apolipoprotein-E gene knockout mice is associated with reduced plasma glycosphingolipid and plasma sphingomyelin concentration); medicine (the SPT inhibitor myriocin induces the regression of atherosclerotic plaques in hyperlipidemic ApoE-deficient mice)
Names used: serine palmitoyltransferase; SPT

Teng, C.; Dong, H.; Shi, L.; Deng, Y.; Mu, J.; Zhang, J.; Yang, X.; Zuo, J. Serine palmitoyltransferase, a key enzyme for de novo synthesis of sphingolipids, is essential for male gametophyte development in Arabidopsis (2008), Plant Physiol., 146, 1322-1332.
Organisms: Arabidopsis thaliana
Variants: the identification of the fumonisin B1 resistant11-2 (fbr11-2) mutant, an allele of lcb1-1, is reported. The fbr11-2 mutation, is transmitted only through female gametophytes and causes the formation of abortive microspores. During the second pollen mitosis, fbr11-2 initiates apoptotic cell death in binucleated microspores characteristic of nuclear DNA fragmentation, followed by cytoplasm shrinkage and organelle degeneration at the trinucleated stage. A double mutant with T-DNA insertions in two homologous LCB2 genes show a phenotype similar to fbr11-2
Application: molecular biology (results show that SPT modulated programmed cell death plays an important role in the regulation of male gametophyte development of Arabidopsis thaliana)
Names used: LCB1; serine palmitoyltransferase; SPT

Watson, M.L.; Coghlan, M.; Hundal, H.S. Modulating serine palmitoyl transferase (SPT) expression and activity unveils a crucial role in lipid-induced insulin resistance in rat skeletal muscle cells (2009), Biochem. J., 417, 791-801.
Organisms: Rattus norvegicus
Natural substrates and products: palmitoyl-CoA + L-serine -> CoA + 3-dehydro-D-sphinganine + CO2
Cofactors: pyridoxal 5'-phosphate
Inhibitors (-): short-term inhibition of SPT ameliorates palmitate/ceramide-induced insulin resistance, sustained loss/reduction in SPT expression/activity promotes greater partitioning of palmitate towards diacylglycerol synthesis, which impacts negatively upon IRS1-directed insulin signalling; myriocin (an SPT inhibitor)
Function: malfunction (IRS1 serine phosphorylation and PKCtheta recruitment to the plasma membrane are increased in cells with reduced SPT expression and activity. Short-term inhibition of SPT ameliorates palmitate/ceramide-induced insulin resistance, sustained loss/reduction in SPT expression/activity promotes greater partitioning of palmitate towards diacylglycerol synthesis, which impacts negatively upon IRS1-directed insulin signalling); physiological function (SPT plays a crucial role in lipid-induced insulin resistance in skeletal muscle cells by desensitizing muscle cells to insulin in response to incubation with palmitate, overview. The effect is antagonized by inhibition of protein kinase C)
Localisation: plasma membrane
Source tissue: L-6 myoblast cell; myotube; skeletal muscle
Variants: SPT subunit LCB1 knockdown in L6 muscle cells by shRNA causes enzyme activity reduction by over 70%, silencing of LCB1 also leads to an attendant reduction in the expression of LCB2
Subunits: heterodimer (subunits LCB1 and LCB2)
pH optimum: 7.4 (assay at)
Temperature optimum: 37 °C (assay at)
Names used: serine palmitoyl transferase; SPT

Granado, M.H.; Gangoiti, P.; Ouro, A.; Arana, L.; Gomez-Munoz, A. Ceramide 1-phosphate inhibits serine palmitoyltransferase and blocks apoptosis in alveolar macrophages (2009), Biochim. Biophys. Acta, 1791, 263-272.
Organisms: Rattus norvegicus
Protein: Sprague-Dawley rats
Natural substrates and products: palmitoyl-CoA + L-serine -> CoA + 3-dehydro-D-sphinganine + CO2
Cofactors: pyridoxal 5'-phosphate
Inhibitors (-): ceramide 1-phosphate (from bovine brain, inhibits the enzyme and blocks apoptosis in alveolar macrophages, overview)
Specific activity: enzyme activity and ceramide synthesis in macrophages, overview
Function: metabolism (SPT is the key regulator enzyme in the ceramide de novo biosynthesis pathway); physiological function (the enzyme is required for ceramide synthesis as key regulatory enzyme of this pathway, major mechanism for ceramide generation in NR8383 macrophages is stimulation of their de novo synthesis)
Localisation: microsome
Source tissue: macrophage (alveolar); NR-8383 cell
Subunits: dimer (two SPT subunits, SPT1 and SPT2)
pH optimum: 8.3 (assay at)
Temperature optimum: 37 °C (assay at)
Names used: serine palmitoyltransferase; SPT

Wei, J.; Yerokun, T.; Leipelt, M.; Haynes, C.A.; Radhakrishna, H.; Momin, A.; Kelly, S.; Park, H.; Wang, E.; Carton, J.M.; Uhlinger, D.J.; Merrill, A.H. Serine palmitoyltransferase subunit 1 is present in the endoplasmic reticulum, nucleus and focal adhesions, and functions in cell morphology (2009), Biochim. Biophys. Acta, 1791, 746-756.
Organisms: Homo sapiens
Protein: SPTLC1 (O15269) (subunits SPT1 and SPT2)
Natural substrates and products: palmitoyl-CoA + L-serine -> CoA + 3-dehydro-D-sphinganine + CO2
Cofactors: pyridoxal 5'-phosphate
Function: physiological function (in the endoplasmic reticulum subunit SPT1 is responsible for de novo sphingolipid biosynthesis, it is also present in other cellular compartments, including focal adhesions where it is associated with cell morphology)
Localisation: endoplasmic reticulum (SPT subunit 1 is present in the endoplasmic reticulum); in addition to its localization in the endoplasmic reticulum for de novo sphingolipid biosynthesis, subunit SPT1 is present in other cellular compartments, including focal adhesions where it is associated with cell morphology, immunofluorescent subcellular localization study, overview; SPT subunit 1, it binds to the focal adhesion protein vinculin; nucleus (SPT subunit 1)
Source tissue: HEK-293 cell; HeLa cell
Variants: elimination of subunit SPT1 activity using SPTLC1 siRNA in HEK-293 cells causes cell rounding
Names used: serine palmitoyltransferase; SPT

Thuong, P.T.; Kang, K.W.; Kim, J.K.; Seo, D.B.; Lee, S.J.; Kim, S.H.; Oh, W.K. Lithospermic acid derivatives from Lithospermum erythrorhizon increased expression of serine palmitoyltransferase in human HaCaT cells (2009), Bioorg. Med. Chem. Lett., 19, 1815-1817.
Organisms: Homo sapiens
Protein: isozymes SPT1 and SPT2
Natural substrates and products: palmitoyl-CoA + L-serine -> CoA + 3-dehydro-D-sphinganine + CO2
Cofactors: pyridoxal 5'-phosphate
Expression: up-regulated (lithospermic acid and two derivative esters, 9''-methyl lithospermate and 9'-methyl lithospermate,isolated from roots of Lithospermum erythrorhizon, significantly increase SPT expression in the relative quantity of SPT1 mRNA as well as SPT2 mRNA, by 21-59%, overview)
Source tissue: HaCaT cell
Cloning: SPT1 and SPT2 real-time PCR expression analysis
Names used: serine palmitoyltransferase; SPT

Ikushiro, H.; Islam, M.M.; Okamoto, A.; Hoseki, J.; Murakawa, T.; Fujii, S.; Miyahara, I.; Hayashi, H. Structural insights into the enzymatic mechanism of serine palmitoyltransferase from Sphingobacterium multivorum (2009), J. Biochem., 146, 549-562.
Organisms: Sphingobacterium multivorum, Sphingobacterium multivorum GTC97
Protein: spt (A7BFV6) [Sphingobacterium multivorum, Sphingobacterium multivorum GTC97]
Reaction and mechanism: palmitoyl-CoA + L-serine = CoA + 3-dehydro-D-sphinganine + CO2 (via reaction intermediate pyridoxal 5'-phosphate-L-serine aldimine, His138 changes its hydrogen bond partner from the carboxyl group of L-serine to the carbonyl group of palmitoyl-CoA upon the binding of palmitoyl-CoA, making the L-serine CaH bond perpendicular to the pyridoxal 5'-phosphate-Schiff base plane, reaction mechanism with substrate synergism in the SPT reaction, overview. Modelling of reaction intermediates) [Sphingobacterium multivorum]
Natural substrates and products: palmitoyl-CoA + L-serine -> CoA + 3-dehydro-D-sphinganine + CO2 [Sphingobacterium multivorum, Sphingobacterium multivorum GTC97]
Cofactors: pyridoxal 5'-phosphate [Sphingobacterium multivorum]
Activators (+): S-(2-oxoheptadecyl)-CoA (binds to the smSPT-external aldimine complex and enhances the exchange rate of the alpha-proton of L-serine by smSPT) [Sphingobacterium multivorum]
Function: metabolism (SPT is a key enzyme of sphingolipid biosynthesis and catalyses the pyridoxal 5'-phosphate-dependent decarboxylative condensation reaction of L-serine with palmitoyl-CoA to generate 3-ketodihydrosphingosine) [Sphingobacterium multivorum]
Crystal structure: purified recombinant enzyme complexed with L-serine, sitting drop vapor diffusion method, 0.002 ml of protein solution containing 20 mg/ml SPT, 20 mM potasium phosphate, pH 7.7, and 10 mM pyridoxal 5'-phosphate, is mixed with 0.004 ml of reservoir solution containing 100 mM Tris-HCl; pH 8.5, 200 mM sodium acetate, 21.6% w/v PEG 4000, equilibration against 0.5 ml reservoir solution at 20°C, 2 weeks, Schiff base formation between L-serine and pyridoxal 5'-phosphate in the crystal, X-ray diffraction structure determination and analysis at 2.3 A resolution, structural modelling [Sphingobacterium multivorum]
Cloning: SPT expression in Escherichia coli strain BL21(DE3) [Sphingobacterium multivorum]
Purification: recombinant SPT from Escherichia coli strain BL21(DE3) [Sphingobacterium multivorum]
Names used: serine palmitoyltransferase [Sphingobacterium multivorum]; SPT [Sphingobacterium multivorum]

Shiraiwa, Y.; Ikushiro, H.; Hayashi, H. Multifunctional role of His159in the catalytic reaction of serine palmitoyltransferase (2009), J. Biol. Chem., 284, 15487-15495.
Organisms: Sphingomonas paucimobilis
Reaction and mechanism: palmitoyl-CoA + L-serine = CoA + 3-dehydro-D-sphinganine + CO2 (the enzyme forms a pyridoxal 5'-phosphate-L-serine-aldimine intermediate during the reaction, His159 plays multiple roles in the reaction mechanism by exploiting the stereochemistry of Dunathans conjecture. His159 promotes both the Claisen-type condensation as an acid catalyst and the protonation at Calpha of the second quinonoid to form the pyridoxal 5'-phosphate-KDS aldimine, spectral analysis, overview)
Natural substrates and products: palmitoyl-CoA + L-serine -> CoA + 3-dehydro-D-sphinganine + CO2
Substrates and products: palmitoyl-CoA + L-serine -> CoA + 3-dehydro-D-sphinganine + CO2 (His159 is the anchoring site for L-serine and regulates the alpha-deprotonation of L-serine by fixing the conformation of the pyridoxal 5'-phosphate-L-serine aldimine to prevent unwanted side reactions)
Cofactors: pyridoxal 5'-phosphate (dependent on, the re face of SPT of the pyridoxal 5'-phosphate-Lys aldimine is occupied by a His159 residue instead of an aromatic amino acid residue as in the other type I enzymes)
KM: kinetics analysis, detailed overview
Function: metabolism (SPT catalyzes the first and rate-limiting step of the sphingolipid biosynthetic pathway)
Variants: H159A (site-directed mutagenesis, the mutant shows reduced activity and still forms the pyridoxal 5'-phosphate-L-serine-aldimine reaction intermediate); H159F (site-directed mutagenesis, inactive mutant); H159W (site-directed mutagenesis, inactive mutant); H159Y (site-directed mutagenesis, inactive mutant)
pH optimum: 7.5 (assay at)
Temperature optimum: 25 °C (assay at)
Names used: SPT belongs to the fold type I family of the pyridoxal 5'-phosphate-dependent enzymes, and the alpha-oxamine synthase subfamily enzymes; serine palmitoyltransferase; SPT